N(6),N(6),N(6)-trimethyl-L-lysyl(4)-[histone H3] (cpd42893) in ModelSEED biochemistry

Formed in:
- 3 S-Adenosyl-L-methionine + L-lysyl(4)-[histone H3] <=> 3 S-Adenosyl-homocysteine + 3 H+ + N(6),N(6),N(6)-trimethyl-L-lysyl(4)-[histone H3] (rxn54834)
- S-Adenosyl-L-methionine + N(6),N(6)-dimethyl-L-lysyl(4)-[histone H3] <=> S-Adenosyl-homocysteine + H+ + N(6),N(6),N(6)-trimethyl-L-lysyl(4)-[histone H3] (rxn54837)
Consumed in:
- 3 O2 + 3 2-Oxoglutarate + N(6),N(6),N(6)-trimethyl-L-lysyl(4)-[histone H3] <=> 3 CO2 + 3 Succinate + 3 Formaldehyde + L-lysyl(4)-[histone H3] (rxn54821)
- O2 + 2-Oxoglutarate + N(6),N(6),N(6)-trimethyl-L-lysyl(4)-[histone H3] <=> CO2 + Succinate + Formaldehyde + N(6),N(6)-dimethyl-L-lysyl(4)-[histone H3] (rxn54822)